a 5'-end phospho-adenosine in mRNA (cpd42930) in ModelSEED biochemistry

Formed in:
- H2O + a 5'-end (N(7)-methyl 5'-triphosphoguanosine)-adenosine in mRNA <=> 2 H+ + 7-Methylguanosine 5'-diphosphate + a 5'-end phospho-adenosine in mRNA (rxn54948)
- H2O + a 5'-end (N(2),N(2),N(7)-trimethyl 5'-triphosphoguanosine)-adenosine in mRNA <=> 2 H+ + N(2),N(2),N(7)-trimethyl-GDP + a 5'-end phospho-adenosine in mRNA (rxn55848)